FKBPL (Homo sapiens): relations recorded in Comparative Toxicogenomics Database
Gene-to-gene relations here were derived automatically, often by joining two papers through a shared chemical. They need not mean that one gene acts on the other.

FKBPL changes the state of ESR1 [PMID 20103631].
FKBPL has its expression controlled by PPARA [PMID 19710929].
FKBPL is affected by 2-palmitoylglycerol [PMID 37199045]; 4'-epidoxorubicin [PMID 14503796]; 5-fluorouracil [PMID 14503796]; Arsenic [PMID 25304211]; Lactic Acid [PMID 30851411]; N(alpha)-methyl-L-tryptophan [PMID 31054353]; Resveratrol [PMID 23557933]; aristolochic acid A [PMID 33212167]; benzo[a]pyrene [PMID 27901495]; bisphenol A [PMID 27685785, 30248606]; cisplatin [PMID 27594783]; copper(II) sulfate [PMID 19549813]; coumestrol [PMID 19167446]; cyclophosphamide [PMID 14503796]; dicrotophos [PMID 28302478]; iron dichloride [PMID 35984750]; leflunomide [PMID 28988120]; methyl methanesulfonate [PMID 23649840]; pirinixic acid [PMID 19710929]; urethane [PMID 28818685].